Gefitinib
Gallus gallus, Comparative Toxicogenomics Database, MeSH D000077156

Interactions in context:
- Gefitinib inhibits the reaction [ABCG2 protein results in increased transport of florfenicol] (PMID 30326566)
